Chronic stress and depression decrease and rapid acting antidepressants increase glutamate and GABA neurotransmitter function
Altered connectivity in depression: GABA and glutamate neurotransmitter deficits and reversal by novel treatments. Ronald S. Duman, et al. Neuron. ;102(1):75-90. PMC6450409, F3

Chronic stress and depression are associated with reductions of both glutamate and GABA function, including atrophy of pyramidal neurons and reductions of glutamate and GABA neuronal markers in the medial PFC and hippocampus. Rapid acting antidepressants, notably ketamine and esketamine that produce rapid antidepressant actions in depressed patients, rapidly up-regulate glutamate synapse density, synaptic protein levels (i.e., PSD95, GluA1, VGLUTs), and function, and also increase GABA function, including increased VGAT, GAD, and gephyrin. Ketamine causes a transient burst of glutamate, resulting from blockade of NMDA receptors on tonic firing GABA interneurons. This glutamate burst causes synaptic remodeling and resetting of glutamate and GABA systems. Other rapid acting antidepressants, including the muscarinic receptor antagonist scopolamine and mGluR2/3 antagonists also produce rapid antidepressant actions via transient stimulation of glutamate. The glutamate burst stimulates BDNF release, which activates downstream signaling, including the Akt-mTORC1 pathway that increases synaptic proteins synthesis. Blockade of this pathway with the selective mTORC1 inhibitor rapamycin blocks the synaptic and antidepressant behavioral actions of ketamine. Deficits of GABA, combined with evidence that fluctuations of neuroactive steroids contribute to depression in women have led to development of GABAergic agents, including formulations of alloprenanolone (brexanolone and SAGE-217), which act as positive allosteric modulators of the GABAAR complex.
